putrescine degradation I

Organism: Escherichia coli K-12 MG1655
Source: EcoCyc 27.1

Identifier: PUTDEG-PWY
Synonyms: putrescine degradation
Pathway class: Putrescine Degradation
Part of: superpathway of L-arginine, putrescine, and 4-aminobutanoate degradation; superpathway of ornithine degradation
Linked pathways: putrescine -> putrescine:H+ symporter PuuP -> transport of putresince -> putrescine:H+ symporter -> putrescine/spermidine ABC transporter -> L-arginine degradation III (arginine decarboxylase/agmatinase pathway); 4-aminobutanoate -> 4-aminobutanoate degradation I
Evidence: experimental
References: PMID 3510672, 3897201, 22636776

Summary:
General Backround

Polyamines (the most common of which are putrescine, spermidine, and spermine), a group of positively charged small molecules present in virtually all living organisms, have been implicated in many biological processes, including binding to nucleic acids, stabilizing membranes, and stimulating several enzymes [PMID 3157043, 4873311, 1409623, 2185470]. Although polyamines are clearly necessary for optimal cell growth, a surplus of polyamines can cause inhibition of growth and protein synthesis [PMID 8223591], and thus a balance is desired between the production and breakdown of polyamines.

Putrescine catabolism appears to be important for responding to a variety of stresses. An E. coli strain that lacks both putrescine degradation I and putrescine degradation II pathways has a severe growth defect under oxidative stress conditions, and shows impaired growth at high temperature or sublethal antibiotic concentrations [PMID 23531166].

About This Pathway

This is one of two known pathways for putrescine degradation as a source of nitrogen for E. coli. Putrescine is transaminated with 2-oxoglutarate to generate L-glutamate and 4-aminobutanal, which is then oxidized to 4-aminobutanoate, or GABA. GABA can be further degraded into L-glutamate and succinate by the superpathway of 4-aminobutanoate degradation.

Wild type E. coli cells are unable to utilize putrescine as the sole source of carbon at temperatures above 30°C [PMID 22636776]. It is possible to select for mutants that possess this ability; these mutants contain elevated levels of the enzymes in this pathway [PMID 3510672].

Reaction steps:
1. putrescine + 2-oxoglutarate <=> 4-aminobutanal + L-glutamate (EC 2.6.1.82; PUTTRANSAM-RXN)
   enzyme: putrescine aminotransferase, encoded by patA (b3073); cofactors: pyridoxal 5'-phosphate; Km putrescine 1430 µM, 2-oxoglutarate 19000 µM, putrescine 9200 µM; evidence: experimental, PMID 12617754, 3510672, 22636776, 30498244. Note: The enzyme was first characterized in E. coli B [PMID 14032656, 14058959, 14154456].  The enzyme was assayed in a coupled reaction with PatD [PMID 30498244].
2. 4-aminobutanal + NAD+ + H2O => 4-aminobutanoate + NADH + 2 H+ (EC 1.2.1.19; AMINOBUTDEHYDROG-RXN)
   enzyme: γ-aminobutyraldehyde dehydrogenase, encoded by patD (b1444); inhibited by NADH (competitive); Km 1-butanal 196 µM, NADP+ 484 µM, 1-butanal 500 µM, 1-pentanal 200 µM, benzaldehyde 100 µM, 1-pyrroline 18 µM, NAD+ 37 µM, 4-aminobutanal 41 µM, NAD+ 54 µM; kcat NADP+ 2.11667 /s, 1-butanal 0.3 /s, NAD+ 5.65 /s, 4-aminobutanal 7.7 /s; evidence: computational, experimental, PMID 12952533, 16023116, 3510672, 3897201, 3129020, 15381418. Note: Enzyme activity has been tested with a series of medium-chain aldehydes [PMID 15381418].
   enzyme: aminobutyraldehyde dehydrogenase, encoded by puuC (b1300); evidence: experimental, PMID 22636776

Genes (3): patA, patD, puuC
